Text mining of the figure suggests these Homo sapiens genes: ETV4, LOXL2, NID1, DNMT1, SRC

Caption: Work model. ETV4 could transactivate LOXL2 and recruit it to the promoter of NID1 to mediate the promoter demethylation and expression of NID1, which in turn activates ERK pathway and promotes CRC metastasis
Paper: ETV4 interacts with LOXL2 to induce epigenetic activation of NID1 during colorectal cancer progression. Tinghui Jiang, et al. Int J Biol Sci. 2025;21(15). PMC12631116, F10
Pathway figure: Work model
